Alizarin Red S
Bos taurus, Comparative Toxicogenomics Database, MeSH C004468

Alizarin Red S binds to protein:
- ALB (PMID 18968587)
